Regulator: LOXL2 (lysyl oxidase like 2)
Species: Homo sapiens
Database: CollecTRI2
Regulator class: candidate transcription cofactor
Content: signed links from curated resources and from text mining of abstracts (ExTRI2); counts in brackets are statements of an increase or a decrease

Activated targets (59):
- ACAN (aggrecan): ExTRI2 (8 up, 0 down); PMID 33214607, 28764769, 31569601
- ACTA2 (actin alpha 2, smooth muscle): ExTRI2 (3 up, 0 down); PMID 24008674, 34127702
- AKT1 (AKT serine/threonine kinase 1): ExTRI2; PMID 35218109
- ATG5 (autophagy related 5): ExTRI2; PMID 35966289
- ATG7 (autophagy related 7): ExTRI2; PMID 33194658
- BCL2 (BCL2 apoptosis regulator): ExTRI2 (2 up, 0 down); PMID 36573458
- BIRC3 (baculoviral IAP repeat containing 3): ExTRI2; PMID 35966289
- CCL2 (C-C motif chemokine ligand 2): ExTRI2; PMID 35925441
- CDH2 (cadherin 2): ExTRI2; PMID 30816490
- COL1A1 (collagen type I alpha 1 chain): ExTRI2 (3 up, 0 down); PMID 32703998, 30320382
- COL2A1 (collagen type II alpha 1 chain): ExTRI2 (3 up, 0 down); PMID 28764769
- CSPG4 (chondroitin sulfate proteoglycan 4): ExTRI2; PMID 28764769
- CXCL12 (C-X-C motif chemokine ligand 12): ExTRI2 (3 up, 0 down); PMID 29728125, 33618200
- ELN (elastin): ExTRI2; PMID 29845638
- ERBB2 (erb-b2 receptor tyrosine kinase 2): ExTRI2 (2 up, 0 down); PMID 23971878
- FN1 (fibronectin 1): ExTRI2 (10 up, 0 down); PMID 33618200, 29728125, 24632622, 24014025, 36168418, 34646366
- GBP5 (guanylate binding protein 5): ExTRI2; PMID 35925441
- GLI1 (GLI family zinc finger 1): ExTRI2; PMID 36573458
- GLI2 (GLI family zinc finger 2): ExTRI2; PMID 36573458
- IFIT1 (interferon induced protein with tetratricopeptide repeats 1): ExTRI2; PMID 37496288
- IFIT3 (interferon induced protein with tetratricopeptide repeats 3): ExTRI2; PMID 37496288
- IL1B (interleukin 1 beta): ExTRI2; PMID 36159334
- IL6 (interleukin 6): ExTRI2; PMID 30320382
- IQGAP1 (IQ motif containing GTPase activating protein 1): ExTRI2 (2 up, 0 down); PMID 36192339
- LINC01347 (long independently transcribed non-coding RNA 1347): ExTRI2; PMID 33948374
- LOX (lysyl oxidase): ExTRI2; PMID 16294032, 26612622
- MAP1LC3B (microtubule associated protein 1 light chain 3 beta): ExTRI2; PMID 35966289
- MAPK8 (mitogen-activated protein kinase 8): ExTRI2; PMID 25275797
- MDM2 (MDM2 proto-oncogene): ExTRI2; PMID 35966289
- MMP11 (matrix metallopeptidase 11): ExTRI2; PMID 35925441
- MMP12 (matrix metallopeptidase 12): ExTRI2; PMID 29759420
- MMP14 (matrix metallopeptidase 14): ExTRI2; PMID 24014025
- MMP2 (matrix metallopeptidase 2): ExTRI2 (2 up, 0 down); PMID 29759420, 34307505
- MMP9 (matrix metallopeptidase 9): ExTRI2 (6 up, 0 down); PMID 29728125, 33618200, 29759420, 21233336, 30816490
- NPPA (natriuretic peptide A): ExTRI2; PMID 36159334
- NPPB (natriuretic peptide B): ExTRI2; PMID 36159334
- PDGFRB (platelet derived growth factor receptor beta): ExTRI2; PMID 31086173
- PFN1 (profilin 1): ExTRI2; PMID 37753805
- PROM1 (prominin 1): ExTRI2; PMID 35966289
- PTK2 (protein tyrosine kinase 2): ExTRI2; PMID 30816490, 29785119
- RUNX2 (RUNX family transcription factor 2): ExTRI2; PMID 33214607
- SMAD3 (SMAD family member 3): ExTRI2; PMID 36159334
- SMAD4 (SMAD family member 4): ExTRI2; PMID 30320382
- SMO (smoothened, frizzled class receptor): ExTRI2; PMID 36573458
- SNAI1 (snail family transcriptional repressor 1): ExTRI2 (7 up, 0 down); PMID 30320382, 32323822, 30506621, 21071451, 16096638, 29785119, 28332555, 28720577 and 1 more
- SNAI2 (snail family transcriptional repressor 2): ExTRI2; PMID 28332555
- SOX9 (SRY-box transcription factor 9): ExTRI2 (2 up, 0 down); PMID 21071451, 28764769
- SPOCK1 (SPARC (osteonectin), cwcv and kazal like domains proteoglycan 1): ExTRI2 (2 up, 0 down); PMID 37753805
- SRA1 (steroid receptor RNA activator 1): ExTRI2; PMID 30816490
- TCF3 (transcription factor 3): ExTRI2; PMID 28332555
- TGFB1 (transforming growth factor beta 1): ExTRI2 (3 up, 0 down); PMID 29759420, 36159334, 34996828
- TNF (tumor necrosis factor): ExTRI2 (3 up, 1 down); PMID 29759420, 24632622, 34426599, 36159334, 34127702
- TNFSF11 (TNF superfamily member 11): ExTRI2; PMID 33214607
- TNN (tenascin N): ExTRI2; PMID 35925441
- VEGFA (vascular endothelial growth factor A): ExTRI2 (5 up, 1 down); PMID 31322171, 37056396, 32323822
- VEGFC (vascular endothelial growth factor C): ExTRI2; PMID 30925417
- VIM (vimentin): ExTRI2 (3 up, 1 down); PMID 24014025, 36168418, 20802105, 30816490, 31911079
- ZEB1 (zinc finger E-box binding homeobox 1): ExTRI2; PMID 33807227
- ZEB2 (zinc finger E-box binding homeobox 2): ExTRI2; PMID 28332555

Repressed targets (23):
- NOTCH1 (notch receptor 1): ExTRI2 (0 up, 2 down); PMID 25759215
- MIR145 (microRNA 145): ExTRI2; PMID 36870293
- DMP1 (dentin matrix acidic phosphoprotein 1): ExTRI2; PMID 23677379
- CD44 (CD44 molecule (IN blood group)): ExTRI2; PMID 36197797
- HIF1A (hypoxia inducible factor 1 subunit alpha): ExTRI2 (2 up, 1 down); PMID 36197797, 32323822
- DSPP (dentin sialophosphoprotein): ExTRI2; PMID 23677379
- MMP13 (matrix metallopeptidase 13): ExTRI2 (1 up, 2 down); PMID 31569601, 28764769, 33214607
- GRIA1 (glutamate ionotropic receptor AMPA type subunit 1): ExTRI2; PMID 33446662
- MYC (MYC proto-oncogene, bHLH transcription factor): ExTRI2; PMID 36197797
- CLDN1 (claudin 1): ExTRI2; PMID 21732535
- LLGL2 (LLGL scribble cell polarity complex component 2): ExTRI2; PMID 21732535
- MMP3 (matrix metallopeptidase 3): ExTRI2; PMID 28764769
- RELA (RELA proto-oncogene, NF-kB subunit): ExTRI2; PMID 31569601
- RAMP3 (receptor activity modifying protein 3): ExTRI2 (1 up, 1 down); PMID 20802105
- OCLN (occludin): ExTRI2; PMID 24014025
- CCND1 (cyclin D1): ExTRI2; PMID 36197797
- SMAD7 (SMAD family member 7): ExTRI2; PMID 30320382
- MMP1 (matrix metallopeptidase 1): ExTRI2; PMID 28764769
- CDH1 (cadherin 1): ExTRI2 (0 up, 10 down); PMID 20026874, 32323822, 24014025, 24632622, 27735137, 16096638, 22483618, 24414204 and 2 more
- ESR1 (estrogen receptor 1): ExTRI2; PMID 24014025
- FBP1 (fructose-bisphosphatase 1): ExTRI2 (0 up, 2 down); PMID 32323822
- GRIA2 (glutamate ionotropic receptor AMPA type subunit 2): ExTRI2; PMID 33446662
- IVL (involucrin): ExTRI2 (1 up, 1 down); PMID 22157764

Targets with no sign in the literature, given a positive sign by the database's default rules (13):
- ANGPT1 (angiopoietin 1): ExTRI2; PMID 24632622
- BGLAP (bone gamma-carboxyglutamate protein): ExTRI2; PMID 30052320
- CARMN (cardiac mesoderm enhancer-associated non-coding RNA): ExTRI2; PMID 36870293
- CSF2 (colony stimulating factor 2): ExTRI2; PMID 24632622
- E2F5 (E2F transcription factor 5): ExTRI2; PMID 20012301
- ITGA3 (integrin subunit alpha 3): ExTRI2; PMID 25254241
- ITGA5 (integrin subunit alpha 5): ExTRI2; PMID 25092917
- ITGB1 (integrin subunit beta 1): ExTRI2; PMID 25092917
- MS4A1 (membrane spanning 4-domains A1): ExTRI2; PMID 25092917
- RPSA (ribosomal protein SA): ExTRI2; PMID 24794791
- SRC (SRC proto-oncogene, non-receptor tyrosine kinase): ExTRI2; PMID 29785119
- STAR (steroidogenic acute regulatory protein): ExTRI2; PMID 35271888
- TIMP1 (TIMP metallopeptidase inhibitor 1): ExTRI2; PMID 21233336
